GCV3_GCScomplex
GO-CAM causal activity model. Organism: Saccharomyces cerevisiae S288C.

Other statements:
- GCV3 (part of glycine cleavage complex) [mutant phenotype: PMID 9020168]

Gene products: GCV3